Phytoalexin Degradation (MetaCyc pathway class)

ModelSEED biochemistry holds 10 reactions in this class.

Broader classes: Secondary Metabolite Degradation; Degradation/Utilization/Assimilation

Pathways whose reactions all fall in this class (2):
- kievitone detoxification (1 reactions)
- pterocarpan phytoalexins modification (maackiain, medicarpin, pisatin, phaseollin) (9 reactions)